# isophthalyl-CoA carboxy-lyase
KEGG reaction R12486

Equation
Isophthalyl-CoA <=> Benzoyl-CoA + CO2

Compounds
- CO2 (C00011, CO2)
- Benzoyl-CoA (C00512, C28H40N7O17P3S)
- Isophthalyl-CoA (C22204, C29H40N7O19P3S)

Enzymes
- isophthalyl-CoA decarboxylase (EC 4.1.1.118)

Cross-references
- RHEA: 61643
